An enzyme

Reaction
* Cleavage of interstitial collagens in the triple helical domain. Unlike EC 3.4.24.7, interstitial collagenase, this enzyme cleaves type III collagen more slowly than type I

The enzyme described above: neutrophil collagenase
EC 3.4.24.34
Class: Hydrolases > Acting on peptide bonds (peptidases) > Metalloendopeptidases
Also called: matrix metalloproteinase 8; PMNL collagenase; MMP-8

Comment
* Similar to interstitial collagenase in specificity, but the product of a different gene and highly glycosylated. Stored in the specific granules of neutrophil leukocytes. In peptidase family M10 (interstitial collagenase family). Formerly included in EC 3.4.24.7

Orthologs
* matrix metalloproteinase-8 (neutrophil collagenase) (MMP8, K01402): human MMP8

History
* EC 3.4.24.34 created 1992

References
* Hasty KA et al. The collagen substrate specificity of human neutrophil collagenase. J Biol Chem 262:10048-52 (1987) PMID:3038863
* Hasty KA et al. Human neutrophil collagenase. A distinct gene product with homology to other matrix metalloproteinases. J Biol Chem 265:11421-4 (1990) PMID:2164002
* Knauper V et al. Characterization and activation of procollagenase from human polymorphonuclear leucocytes. N-terminal sequence determination of the proenzyme and various proteolytically activated forms. Eur J Biochem 189:295-300 (1990) PMID:2159879
